glutamate racemase
Rhea reaction RHEA:12813 (part 2 of 2)

Enzyme classification: EC 5.1.1.3, glutamate racemase
Equation: L-glutamate = D-glutamate
Left side:
- L-glutamate [L-glutamate(1−)]: CHEBI:29985; formula C5H8NO4, charge -1; SMILES [NH3+][C@@H](CCC(=O)[O-])C(=O)[O-]
Right side:
- D-glutamate [D-glutamate(1−)]: CHEBI:29986; formula C5H8NO4, charge -1; SMILES [NH3+][C@H](CCC(=O)[O-])C(=O)[O-]
Reaction SMILES (left to right): [NH3+][C@@H](CCC(=O)[O-])C(=O)[O-]>>[NH3+][C@H](CCC(=O)[O-])C(=O)[O-]
Status: approved, chemically balanced.
Gene Ontology function: GO:0008881 glutamate racemase activity
Cross-references: M-CSA M0001; EcoCyc GLUTRACE-RXN; MetaCyc GLUTRACE-RXN; KEGG R00260
Specific form of: an L-alpha-amino acid = a D-alpha-amino acid (RHEA:18317)

- Listeria monocytogenes serovar 1/2a (strain ATCC BAA-679 / EGD-e): murI, Glutamate racemase (Q8Y7N7; by sequence model)
- Listeria welshimeri serovar 6b (strain ATCC 35897 / DSM 20650 / CCUG 15529 / CIP 8149 / NCTC 11857 / SLCC 5334 / V8): murI, Glutamate racemase (A0AHX8; by sequence model)
- Lysinibacillus sphaericus (Bacillus sphaericus): murI, Glutamate racemase (P52972; by sequence model)
- Lysinibacillus sphaericus (strain C3-41): murI, Glutamate racemase (B1HW77; by sequence model)
- Marinomonas sp. (strain MWYL1): murI, Glutamate racemase (A6VX99; by sequence model)
- Mesorhizobium japonicum (strain LMG 29417 / CECT 9101 / MAFF 303099) (Mesorhizobium loti (strain MAFF 303099)): murI, Glutamate racemase (Q98NP9; by sequence model)
- Methylococcus capsulatus (strain ATCC 33009 / NCIMB 11132 / Bath): murI, Glutamate racemase (Q609F9; by sequence model)
- Microcystis aeruginosa (strain NIES-843 / IAM M-2473): murI, Glutamate racemase (B0JGW5; by sequence model)
- Mus musculus (Mouse): Sdsl, Serine dehydratase-like (Q8R238; physiological direction left-to-right and right-to-left; by similarity)
- Mycobacterium avium (strain 104): murI, Glutamate racemase (A0QD02; by sequence model)
- Mycobacterium bovis (strain ATCC BAA-935 / AF2122/97): murI, Glutamate racemase (P63636; by sequence model)
- Mycobacterium bovis (strain BCG / Pasteur 1173P2): murI, Glutamate racemase (A1KIC8; by sequence model)
- Mycobacterium bovis (strain BCG / Tokyo 172 / ATCC 35737 / TMC 1019): murI, Glutamate racemase (C1AMY3; by sequence model)
- Mycobacterium leprae (strain Br4923): murI, Glutamate racemase (B8ZR57; by sequence model)
- Mycobacterium leprae (strain TN): murI, Glutamate racemase (P46705; by sequence model)
- Mycobacterium marinum (strain ATCC BAA-535 / M): murI, Glutamate racemase (B2HQH3; by sequence model)
- Mycobacterium tuberculosis (strain ATCC 25177 / H37Ra): murI, Glutamate racemase (A5U238; by sequence model)
- Mycobacterium tuberculosis (strain ATCC 25618 / H37Rv): murI, Glutamate racemase (P9WPW9; by sequence model)
- Mycobacterium tuberculosis (strain CDC 1551 / Oshkosh): murI, Glutamate racemase (P9WPW8; by sequence model)
- Mycobacterium ulcerans (strain Agy99): murI, Glutamate racemase (A0PUH6; by sequence model)
- Mycolicibacterium paratuberculosis (strain ATCC BAA-968 / K-10) (Mycobacterium paratuberculosis): murI, Glutamate racemase (Q73X85; by sequence model)
- Mycolicibacterium smegmatis (strain ATCC 700084 / mc(2)155) (Mycobacterium smegmatis): murI, Glutamate racemase (A0R1X0; by sequence model)
- Neisseria gonorrhoeae (strain ATCC 700825 / FA 1090): murI, Glutamate racemase (Q5F6P9; by sequence model)
- Neisseria meningitidis serogroup A / serotype 4A (strain DSM 15465 / Z2491): murI, Glutamate racemase (P0A0Q9; by sequence model)
- Neisseria meningitidis serogroup B (strain ATCC BAA-335 / MC58): murI, Glutamate racemase (P0A0R0; by sequence model)
- Neisseria meningitidis serogroup C: murI, Glutamate racemase (Q9RMM3; by sequence model)
- Neisseria meningitidis serogroup C / serotype 2a (strain ATCC 700532 / DSM 15464 / FAM18): murI, Glutamate racemase (A1KVG8; by sequence model)
- Nitratiruptor sp. (strain SB155-2): murI, Glutamate racemase (A6Q504; by sequence model)
- Nostoc sp. (strain PCC 7120 / SAG 25.82 / UTEX 2576): murI, Glutamate racemase (Q9L870; by sequence model)
- Oceanobacillus iheyensis (strain DSM 14371 / CIP 107618 / JCM 11309 / KCTC 3954 / HTE831): murI, Glutamate racemase (Q8EPJ4; by sequence model)
- Oenococcus oeni (strain ATCC BAA-331 / PSU-1): murI, Glutamate racemase (Q04G05; by sequence model)
- Paracoccus denitrificans (strain Pd 1222): murI, Glutamate racemase (A1B945; by sequence model)
- Parafrankia sp. (strain EAN1pec): murI, Glutamate racemase (A8L764; by sequence model)
- Pasteurella multocida (strain Pm70): murI, Glutamate racemase (P57887; by sequence model)
- Pectobacterium atrosepticum (strain SCRI 1043 / ATCC BAA-672) (Erwinia carotovora subsp. atroseptica): murI, Glutamate racemase (Q6CZB6; by sequence model)
- Pectobacterium carotovorum subsp. carotovorum (strain PC1): murI, Glutamate racemase (C6DHQ3; by sequence model)
- Pediococcus pentosaceus: murI, Glutamate racemase (Q08783; by sequence model)
- Pediococcus pentosaceus (strain ATCC 25745 / CCUG 21536 / LMG 10740 / 183-1w): murI, Glutamate racemase (Q03ES4; by sequence model)
- Persephonella marina (strain DSM 14350 / EX-H1): murI, Glutamate racemase (C0QQ35; by sequence model)
- Phenylobacterium zucineum (strain HLK1): murI, Glutamate racemase (B4RCD6; by sequence model)
- Photorhabdus laumondii subsp. laumondii (strain DSM 15139 / CIP 105565 / TT01) (Photorhabdus luminescens subsp. laumondii): murI, Glutamate racemase (Q7MYE4; by sequence model)
- Picosynechococcus sp. (strain ATCC 27264 / PCC 7002 / PR-6) (Agmenellum quadruplicatum): murI, Glutamate racemase (B1XPV8; by sequence model)
- Prochlorococcus marinus (strain NATL1A): murI, Glutamate racemase (A2C175; by sequence model)
- Prochlorococcus marinus (strain NATL2A): murI, Glutamate racemase (Q46LT2; by sequence model)
- Prosthecochloris aestuarii (strain DSM 271 / SK 413): murI, Glutamate racemase (B4S417; by sequence model)
- Proteus mirabilis (strain HI4320): murI, Glutamate racemase (B4F1H6; by sequence model)
- Pseudomonas aeruginosa (strain ATCC 15692 / DSM 22644 / CIP 104116 / JCM 14847 / LMG 12228 / 1C / PRS 101 / PAO1): murI, Glutamate racemase (Q9HVD0; by sequence model)
- Pseudomonas aeruginosa (strain LESB58): murI, Glutamate racemase (B7V0K8; by sequence model)
- Pseudomonas aeruginosa (strain UCBPP-PA14): murI, Glutamate racemase (Q02G12; by sequence model)
- Pseudomonas entomophila (strain DSM 28517 / CCUG 61470 / CECT 7985 / L48): murI, Glutamate racemase (Q1IEW8; by sequence model)
- Pseudomonas paraeruginosa (strain DSM 24068 / PA7) (Pseudomonas aeruginosa (strain PA7)): murI, Glutamate racemase (A6VC58; by sequence model)
- Pseudomonas putida (strain ATCC 47054 / DSM 6125 / CFBP 8728 / NCIMB 11950 / KT2440): murI, Glutamate racemase (Q88PW2; by sequence model)
- Pseudomonas putida (strain ATCC 700007 / DSM 6899 / JCM 31910 / BCRC 17059 / LMG 24140 / F1): murI, Glutamate racemase (A5VYG8; by sequence model)
- Pseudomonas putida (strain GB-1): murI, Glutamate racemase (B0KNE7; by sequence model)
- Pseudomonas putida (strain W619): murI, Glutamate racemase (B1JEP3; by sequence model)
- Pseudomonas syringae pv. tomato (strain ATCC BAA-871 / DC3000): murI, Glutamate racemase (Q888B8; by sequence model)
- Ralstonia nicotianae (strain ATCC BAA-1114 / GMI1000) (Ralstonia solanacearum): murI, Glutamate racemase (Q8XY07; by sequence model)
- Ralstonia pickettii (strain 12J): murI, Glutamate racemase (B2U6V5; by sequence model)
- Rhizobium meliloti (strain 1021) (Ensifer meliloti) (Sinorhizobium meliloti): murI, Glutamate racemase (Q92PG8; by sequence model)
- Rippkaea orientalis (strain PCC 8801 / RF-1) (Cyanothece sp. (strain PCC 8801)): murI, Glutamate racemase (B7JWN0; by sequence model)
- Roseiflexus sp. (strain RS-1): murI, Glutamate racemase (A5UTG1; by sequence model)
- Roseobacter denitrificans (strain ATCC 33942 / OCh 114) (Erythrobacter sp. (strain OCh 114)) (Roseobacter denitrificans): murI, Glutamate racemase (Q163W3; by sequence model)
- Ruegeria pomeroyi (strain ATCC 700808 / DSM 15171 / DSS-3) (Silicibacter pomeroyi): murI, Glutamate racemase (Q5LS93; by sequence model)
- Ruegeria sp. (strain TM1040) (Silicibacter sp.): murI, Glutamate racemase (Q1GHL1; by sequence model)
- Saccharopolyspora erythraea (strain ATCC 11635 / DSM 40517 / JCM 4748 / NBRC 13426 / NCIMB 8594 / NRRL 2338): murI, Glutamate racemase (A4F910; by sequence model)
- Salmonella choleraesuis (strain SC-B67): murI, Glutamate racemase (Q57H86; by sequence model)
- Salmonella enteritidis PT4 (strain P125109): murI, Glutamate racemase (B5QXR2; by sequence model)
- Salmonella gallinarum (strain 287/91 / NCTC 13346): murI, Glutamate racemase (B5REZ1; by sequence model)
- Salmonella paratyphi A (strain AKU_12601): murI, Glutamate racemase (B5BJP1; by sequence model)
- Salmonella paratyphi A (strain ATCC 9150 / SARB42): murI, Glutamate racemase (Q5PK79; by sequence model)
- Salmonella typhi: murI, Glutamate racemase (Q8Z315; by sequence model)
- Salmonella typhimurium (strain LT2 / SGSC1412 / ATCC 700720): murI, Glutamate racemase (P40723; by sequence model)
- Serratia proteamaculans (strain 568): murI, Glutamate racemase (A8GL72; by sequence model)
- Shewanella baltica (strain OS155 / ATCC BAA-1091): murI, Glutamate racemase (A3DA79; by sequence model)
- Shewanella baltica (strain OS185): murI, Glutamate racemase (A6WHQ9; by sequence model)
- Shewanella baltica (strain OS195): murI, Glutamate racemase (A9KW83; by sequence model)
- Shewanella baltica (strain OS223): murI, Glutamate racemase (B8EBM4; by sequence model)
- Shewanella denitrificans (strain OS217 / ATCC BAA-1090 / DSM 15013): murI, Glutamate racemase (Q12SP7; by sequence model)
- Shewanella frigidimarina (strain NCIMB 400): murI, Glutamate racemase (Q089S6; by sequence model)
- Shewanella halifaxensis (strain HAW-EB4): murI, Glutamate racemase (B0TMV5; by sequence model)
- Shewanella loihica (strain ATCC BAA-1088 / PV-4): murI, Glutamate racemase (A3Q963; by sequence model)
- Shewanella oneidensis (strain ATCC 700550 / JCM 31522 / CIP 106686 / LMG 19005 / NCIMB 14063 / MR-1): murI, Glutamate racemase (Q8EK90; by sequence model)
- Shewanella pealeana (strain ATCC 700345 / ANG-SQ1): murI, Glutamate racemase (A8GYV7; by sequence model)
- Shewanella piezotolerans (strain WP3 / JCM 13877): murI, Glutamate racemase (B8CH57; by sequence model)
- Shewanella sp. (strain ANA-3): murI, Glutamate racemase (A0KRK5; by sequence model)
- Shewanella sp. (strain MR-4): murI, Glutamate racemase (Q0HNV7; by sequence model)
- Shewanella sp. (strain MR-7): murI, Glutamate racemase (Q0I0C5; by sequence model)
- Shewanella woodyi (strain ATCC 51908 / MS32): murI, Glutamate racemase (B1KN02; by sequence model)
- Shigella flexneri: murI, Glutamate racemase (P63634; by sequence model)
- Shigella flexneri serotype 5b (strain 8401): murI, Glutamate racemase (Q0SY24; by sequence model)
- Shouchella clausii (strain KSM-K16) (Alkalihalobacillus clausii): murI, Glutamate racemase (Q5WEL9; by sequence model)
- Sinorhizobium fredii (strain NBRC 101917 / NGR234): murI, Glutamate racemase (C3MD87; by sequence model)
- Sinorhizobium medicae (strain WSM419) (Ensifer medicae): murI, Glutamate racemase (A6U9N0; by sequence model)
- Sodalis glossinidius (strain morsitans): murI, Glutamate racemase (Q2NQZ7; by sequence model)
- Sphingopyxis alaskensis (strain DSM 13593 / LMG 18877 / RB2256) (Sphingomonas alaskensis): murI, Glutamate racemase (Q1GTU9; by sequence model)
- Staphylococcus aureus (strain COL): murI, Glutamate racemase (Q5HGT3; by sequence model)
- Staphylococcus aureus (strain JH1): murI, Glutamate racemase (A6U0W7; by sequence model)
- Staphylococcus aureus (strain JH9): murI, Glutamate racemase (A5IS36; by sequence model)
- Staphylococcus aureus (strain MSSA476): murI, Glutamate racemase (Q6GA64; by sequence model)
- Staphylococcus aureus (strain MW2): murI, Glutamate racemase (P63639; by sequence model)
- Staphylococcus aureus (strain Mu3 / ATCC 700698): murI, Glutamate racemase (A7X179; by sequence model)
- Staphylococcus aureus (strain Mu50 / ATCC 700699): murI, Glutamate racemase (P63637; by sequence model)
- Staphylococcus aureus (strain N315): murI, Glutamate racemase (P63638; by sequence model)
- Staphylococcus aureus (strain NCTC 8325 / PS 47): murI, Glutamate racemase (Q2FZC6; by sequence model)
- Staphylococcus aureus (strain Newman): murI, Glutamate racemase (A6QG53; by sequence model)
- Staphylococcus aureus (strain USA300 / TCH1516): murI, Glutamate racemase (A8Z1T2; by sequence model)
- Staphylococcus aureus (strain USA300): murI, Glutamate racemase (Q2FHT1; by sequence model)
- Staphylococcus aureus (strain bovine RF122 / ET3-1): murI, Glutamate racemase (Q2YXC5; by sequence model)
- Staphylococcus carnosus (strain TM300): murI, Glutamate racemase (B9DPT7; by sequence model)
- Staphylococcus epidermidis (strain ATCC 12228 / FDA PCI 1200): murI, Glutamate racemase (Q8CPL0; by sequence model)
- Staphylococcus epidermidis (strain ATCC 35984 / DSM 28319 / BCRC 17069 / CCUG 31568 / BM 3577 / RP62A): murI, Glutamate racemase (Q5HQ24; by sequence model)
- Staphylococcus haemolyticus: murI, Glutamate racemase (P52974; by sequence model)
- Staphylococcus haemolyticus (strain JCSC1435): murI, Glutamate racemase (Q4L5F5; by sequence model)
- Staphylococcus saprophyticus subsp. saprophyticus (strain ATCC 15305 / DSM 20229 / NCIMB 8711 / NCTC 7292 / S-41): murI, Glutamate racemase (Q49WR7; by sequence model)
- Streptococcus agalactiae serotype III (strain NEM316): murI, Glutamate racemase (Q8E3V7; by sequence model)
- Streptococcus agalactiae serotype Ia (strain ATCC 27591 / A909 / CDC SS700): murI, Glutamate racemase (Q3JZT5; by sequence model)
- Streptococcus agalactiae serotype V (strain ATCC BAA-611 / 2603 V/R): murI, Glutamate racemase (Q8DY92; by sequence model)
- Streptococcus equi subsp. equi (strain 4047): murI, Glutamate racemase (C0M7R0; by sequence model)
- Streptococcus equi subsp. zooepidemicus (strain H70): murI, Glutamate racemase (C0MGG5; by sequence model)
- Streptococcus gordonii (strain Challis / ATCC 35105 / BCRC 15272 / CH1 / DL1 / V288): murI, Glutamate racemase (A8AYU3; by sequence model)
- Streptococcus mutans serotype c (strain ATCC 700610 / UA159): murI, Glutamate racemase (Q8DSQ5; by sequence model)
- Streptococcus pneumoniae (strain 70585): murI, Glutamate racemase (C1C9E7; by sequence model)
- Streptococcus pneumoniae (strain ATCC 700669 / Spain 23F-1): murI, Glutamate racemase (B8ZNI5; by sequence model)
- Streptococcus pneumoniae (strain ATCC BAA-255 / R6): murI, Glutamate racemase (P63641; by sequence model)
- Streptococcus pneumoniae (strain CGSP14): murI, Glutamate racemase (B2ISX9; by sequence model)
- Streptococcus pneumoniae (strain Hungary19A-6): murI, Glutamate racemase (B1I891; by sequence model)
- Streptococcus pneumoniae (strain JJA): murI, Glutamate racemase (C1CGA5; by sequence model)
- Streptococcus pneumoniae (strain P1031): murI, Glutamate racemase (C1CMJ1; by sequence model)
- Streptococcus pneumoniae (strain Taiwan19F-14): murI, Glutamate racemase (C1CTB1; by sequence model)
- Streptococcus pneumoniae serotype 19F (strain G54): murI, Glutamate racemase (B5E1Z3; by sequence model)
- Streptococcus pneumoniae serotype 2 (strain D39 / NCTC 7466): murI, Glutamate racemase (Q04IS7; by sequence model)
- Streptococcus pneumoniae serotype 4 (strain ATCC BAA-334 / TIGR4): murI, Glutamate racemase (P63640; by sequence model)
- Streptococcus pyogenes serotype M12 (strain MGAS2096): murI, Glutamate racemase (Q1JDD6; by sequence model)
- Streptococcus pyogenes serotype M12 (strain MGAS9429): murI, Glutamate racemase (Q1JNA9; by sequence model)
- Streptococcus pyogenes serotype M18 (strain MGAS8232): murI, Glutamate racemase (Q8P2D3; by sequence model)
- Streptococcus pyogenes serotype M2 (strain MGAS10270): murI, Glutamate racemase (Q1JIG0; by sequence model)
- Streptococcus pyogenes serotype M28 (strain MGAS6180): murI, Glutamate racemase (Q48V50; by sequence model)
- Streptococcus pyogenes serotype M3 (strain ATCC BAA-595 / MGAS315): murI, Glutamate racemase (P0CZ88; by sequence model)
- Streptococcus pyogenes serotype M3 (strain SSI-1): murI, Glutamate racemase (P0CZ89; by sequence model)
- Streptococcus pyogenes serotype M4 (strain MGAS10750): murI, Glutamate racemase (Q1J8B4; by sequence model)
- Streptococcus pyogenes serotype M49 (strain NZ131): murI, Glutamate racemase (B5XJX3; by sequence model)
- Streptococcus pyogenes serotype M5 (strain Manfredo): murI, Glutamate racemase (A2RG97; by sequence model)
- Streptococcus pyogenes serotype M6 (strain ATCC BAA-946 / MGAS10394): murI, Glutamate racemase (Q5XDP9; by sequence model)
- Streptococcus sanguinis (strain SK36): murI, Glutamate racemase (A3CPR2; by sequence model)
- Streptococcus suis (strain 05ZYH33): murI, Glutamate racemase (A4VX33; by sequence model)
- Streptococcus suis (strain 98HAH33): murI, Glutamate racemase (A4W3D7; by sequence model)
- Streptococcus thermophilus (strain ATCC BAA-250 / LMG 18311): murI, Glutamate racemase (Q5M627; by sequence model)
- Streptococcus thermophilus (strain ATCC BAA-491 / LMD-9): murI, Glutamate racemase (Q03MG1; by sequence model)
- Streptococcus thermophilus (strain CNRZ 1066): murI, Glutamate racemase (Q5M1I5; by sequence model)
- Streptococcus uberis (strain ATCC BAA-854 / 0140J): murI, Glutamate racemase (B9DTR9; by sequence model)
- Stutzerimonas stutzeri (strain A1501) (Pseudomonas stutzeri): murI, Glutamate racemase (A4VPB6; by sequence model)
- Sulfurihydrogenibium sp. (strain YO3AOP1): murI, Glutamate racemase (B2V9I5; by sequence model)
- Sulfurovum sp. (strain NBC37-1): murI, Glutamate racemase (A6QBL4; by sequence model)
- Symbiobacterium thermophilum (strain DSM 24528 / JCM 14929 / IAM 14863 / T): murI, Glutamate racemase (Q67SL6; by sequence model)
- Synechococcus sp. (strain CC9605): murI, Glutamate racemase (Q3AKJ1; by sequence model)
- Synechocystis sp. (strain ATCC 27184 / PCC 6803 / Kazusa): murI, Glutamate racemase (P73737; by sequence model)
- Syntrophus aciditrophicus (strain SB): murI, Glutamate racemase (Q2LXZ9; by sequence model)
- Thermoanaerobacter pseudethanolicus (strain ATCC 33223 / 39E) (Clostridium thermohydrosulfuricum): murI, Glutamate racemase (B0KBP8; by sequence model)
- Thermoanaerobacter sp. (strain X514): murI, Glutamate racemase (B0K3R0; by sequence model)
- Thermus thermophilus (strain ATCC 27634 / DSM 579 / HB8): murI, Glutamate racemase (Q5SHT7; by sequence model)
- Thermus thermophilus (strain ATCC BAA-163 / DSM 7039 / HB27): murI, Glutamate racemase (Q72I52; by sequence model)
- Treponema pallidum (strain DSM 117211 / Nichols): murI, Glutamate racemase (O83421; by sequence model)
- Treponema pallidum subsp. pallidum (strain SS14): murI, Glutamate racemase (B2S303; by sequence model)
- Trichodesmium erythraeum (strain IMS101): murI, Glutamate racemase (Q11A19; by sequence model)
- Trichormus variabilis (strain ATCC 29413 / PCC 7937) (Anabaena variabilis): murI, Glutamate racemase (Q3MD46; by sequence model)
- Vibrio campbellii (strain ATCC BAA-1116): murI, Glutamate racemase (A7MXD3; by sequence model)
- Vibrio cholerae serotype O1 (strain ATCC 39315 / El Tor Inaba N16961): murI, Glutamate racemase (Q9KVI7; by sequence model)
- Vibrio cholerae serotype O1 (strain ATCC 39541 / Classical Ogawa 395 / O395): murI, Glutamate racemase (A5F4P4; by sequence model)
- Vibrio cholerae serotype O1 (strain M66-2): murI, Glutamate racemase (C3LPZ8; by sequence model)
- Vibrio parahaemolyticus serotype O3:K6 (strain RIMD 2210633): murI, Glutamate racemase (Q87KP1; by sequence model)
- Vibrio vulnificus (strain CMCP6): murI, Glutamate racemase (Q8DD39; by sequence model)
- Vibrio vulnificus (strain YJ016): murI, Glutamate racemase (Q7MQ40; by sequence model)
- Wigglesworthia glossinidia brevipalpis: murI, Glutamate racemase (Q8D368; by sequence model)
- Yersinia enterocolitica serotype O:8 / biotype 1B (strain NCTC 13174 / 8081): murI, Glutamate racemase (A1JI42; by sequence model)
- Yersinia pestis: murI, Glutamate racemase (Q8ZAA2; by sequence model)
- Yersinia pseudotuberculosis serotype I (strain IP32953): murI, Glutamate racemase (Q66G56; by sequence model)
- Yersinia pseudotuberculosis serotype IB (strain PB1/+): murI, Glutamate racemase (B2JZF9; by sequence model)
- Yersinia pseudotuberculosis serotype O:1b (strain IP 31758): murI, Glutamate racemase (A7FD15; by sequence model)
- Yersinia pseudotuberculosis serotype O:3 (strain YPIII): murI, Glutamate racemase (B1JQ44; by sequence model)

Literature: PMID:10484173, PMID:10194325, PMID:10331867, PMID:17568739, PMID:8097110, PMID:8385993, PMID:13828348, PMID:1371180
